Left side:
- demethylaltemicidin: CHEBI:232322; formula C12H17N4O7S, charge -1; SMILES NC(=O)C1=CNC[C@@H]2[C@H]1C[C@H](O)[C@@]2(NC(=O)CS(N)(=O)=O)C(=O)[O-]
- S-adenosyl-L-methionine [S-adenosyl-L-methionine zwitterion]: CHEBI:59789; formula C15H23N6O5S, charge 1; SMILES C[S+](CC[C@H]([NH3+])C(=O)[O-])C[C@H]1O[C@@H](n2cnc3c(N)ncnc32)[C@H](O)[C@@H]1O
Right side:
- altemicidin [altemicidin(1−)]: CHEBI:232089; formula C13H19N4O7S, charge -1; SMILES CN1C=C(C(N)=O)[C@@H]2C[C@H](O)[C@@](NC(=O)CS(N)(=O)=O)(C(=O)[O-])[C@@H]2C1
- S-adenosyl-L-homocysteine [S-adenosyl-L-homocysteine zwitterion]: CHEBI:57856; formula C14H20N6O5S, charge 0; SMILES Nc1ncnc2c1ncn2[C@@H]1O[C@H](CSCC[C@H]([NH3+])C(=O)[O-])[C@@H](O)[C@H]1O
- H(+) [hydron]: CHEBI:15378; formula H, charge 1; SMILES [H+]
Reaction SMILES (left to right): [H][C@@]12CNC=C(C(N)=O)[C@]1([H])C[C@H](O)[C@@]2(NC(=O)CS(N)(=O)=O)C(=O)[O-].C[S+](CC[C@H]([NH3+])C(=O)[O-])C[C@H]1O[C@@H](N2C=NC3=C2N=CN=C3N)[C@H](O)[C@@H]1O>>[H][C@@]12CN(C)C=C(C(N)=O)[C@]1([H])C[C@H](O)[C@@]2(NC(=O)CS(N)(=O)=O)C(=O)[O-].NC1=NC=NC2=C1N=CN2[C@@H]1O[C@H](CSCC[C@H]([NH3+])C(=O)[O-])[C@@H](O)[C@H]1O.[H+]
Status: approved, chemically balanced.

Enzymes curated in Swiss-Prot (1 proteins, 1 organisms):
- Streptomyces sp: sbzE, Demethylaltemicidin N-methyltransferase (P0DY34; physiological direction left-to-right; experimental; PMID:34880494)

Literature: PMID:34880494

These participants make up RHEA:82403: demethylaltemicidin + S-adenosyl-L-methionine = altemicidin + S-adenosyl-L-homocysteine + H(+)
Cross-references: MetaCyc RXN-24586
